Polypeptide chain elongation in Nocardia farcinica (strain IFM 10152)

Class: Protein biosynthesis

Member: Elongation factor P, gene efp (NFA_36320), UniProt Q5YTL1
  Location: Cytoplasm
  Function: Involved in peptide bond synthesis. Stimulates efficient translation and peptide-bond synthesis on native or reconstituted 70S ribosomes in vitro. Probably functions indirectly by altering the affinity of the ribosome for aminoacyl-tRNA, thus increasing their reactivity as acceptors for peptidyl transferase.
  Evidence for the pathway: by sequence model
